Organophosphorus Compounds
Mus musculus, Comparative Toxicogenomics Database, MeSH D009943

Organophosphorus Compounds results in decreased activity of protein:
- Ache, Bche (PMID 27154493)

Interactions in context:
- ACHE protein results in increased metabolism of Organophosphorus Compounds (PMID 22209767)
- BCHE protein results in increased metabolism of Organophosphorus Compounds (PMID 22209767)
- PON1 protein results in increased hydrolysis of Organophosphorus Compounds (PMID 22209767)
